MNXR157219: Exchange of ValProTrp

Reaction: Val-Pro-Trp [side 1] = Val-Pro-Trp [side 2]
Mass and charge balanced. Transport between compartments.
Compounds:
- Val-Pro-Trp (MNXM744978; chebi:166350), C21H28N4O4, charge 0, SMILES CC(C)[C@H](N)C(=O)N1CCC[C@H]1C(=O)N[C@@H](CC1=CNC2=C1C=CC=C2)C(=O)O

The same reaction in each source database:
- BiGG EX_valprotrp_e (Exchange of ValProTrp): Valyl-Prolyl-Tryptophan [model boundary] = Valyl-Prolyl-Tryptophan [extracellular]
